MNXR117446: RXN-12256.c

Reaction: salicyl alcohol = benzyl alcohol
Not balanced or not checked.

The same reaction in each source database:
- MetaCyc RXN-12256: benzyl alcohol => salicyl alcohol
- ModelSEED rxn22715 (RXN-12256.c): Phenylcarbinol = Saligenin
